A KEGG module

## Reaction steps
Step 1: Acetyl-CoA => Acetoacetyl-CoA. 2 Acetyl-CoA <=> CoA + Acetoacetyl-CoA (R00238, EC 2.3.1.16, 2.3.1.9); catalysed by acetyl-CoA C-acetyltransferase (ACAT, atoB, K00626). Genes: human ACAT1, ACAT2; budding yeast ERG10; Arabidopsis AACT1, ACAT2; E. coli atoB, yqeF.
Step 2: Acetoacetyl-CoA + Acetyl-CoA => (S)-3-Hydroxy-3-methylglutaryl-CoA. (S)-3-Hydroxy-3-methylglutaryl-CoA + CoA <=> Acetyl-CoA + H2O + Acetoacetyl-CoA (R01978, EC 2.3.3.10); catalysed by hydroxymethylglutaryl-CoA synthase (HMGCS, K01641). Genes: human HMGCS1, HMGCS2; budding yeast ERG13; Arabidopsis HMGS.
Step 3: (S)-3-Hydroxy-3-methylglutaryl-CoA => Acetoacetate + Acetyl-CoA. (S)-3-Hydroxy-3-methylglutaryl-CoA <=> Acetyl-CoA + Acetoacetate (R01360, EC 4.1.3.4); catalysed by hydroxymethylglutaryl-CoA lyase (HMGCL, hmgL, K01640). Genes: human HMGCL, HMGCLL1; Arabidopsis AT2G26800.
Step 4: Acetoacetate => (R)-3-Hydroxybutanoate. (R)-3-Hydroxybutanoate + NAD+ <=> Acetoacetate + NADH + H+ (R01361, EC 1.1.1.30); catalysed by 3-hydroxybutyrate dehydrogenase (BDH1, bdhA, K00019). Genes: human BDH2, BDH1.
Step 5: From the product of step 3: Acetoacetate => Acetone. Acetoacetate <=> Acetone + CO2 (R01366, EC 4.1.1.4); catalysed by acetoacetate decarboxylase (adc, K01574).

## Required orthologs, block by block
Step 1: acetyl-CoA C-acetyltransferase (ACAT, atoB, K00626)
Step 2: hydroxymethylglutaryl-CoA synthase (HMGCS, K01641)
Step 3: hydroxymethylglutaryl-CoA lyase (HMGCL, hmgL, K01640)
Step 4: 3-hydroxybutyrate dehydrogenase (BDH1, bdhA, K00019)
Step 5: acetoacetate decarboxylase (adc, K01574)

## Logical definition
K00626 K01641 K01640 K00019 K01574

The module described above: Ketone body biosynthesis, acetyl-CoA => acetoacetate/3-hydroxybutyrate/acetone
KEGG module M00088
Class: Pathway modules > Lipid metabolism > Lipid metabolism

## Pathways
- Butanoate metabolism (map00650)
- Metabolic pathways (map01100)
